# C1x-C2x:*-*:C1x+C1y-C1x+C2y; C1y-C2y:*-*:C1a+C1x+C5x-C1a+C2x+C5x
KEGG reaction class RC01501 (atom-type changes at the reaction centre, the different atoms and the matched atoms)

[Substrate-product pairs]
  (-)-Carvone / (1R,4R)-Dihydrocarvone
  (+)-(S)-Carvone / (1R,4S)-Iso-dihydrocarvone

[Reactions]
  (+)-(S)-Carvone + Reduced acceptor <=> (1R,4S)-Iso-dihydrocarvone + Acceptor (R06372)
  (-)-Carvone + Reduced acceptor <=> (1R,4R)-Dihydrocarvone + Acceptor (R06373)

[Pathways]
  Limonene degradation (rn00903)
  Microbial metabolism in diverse environments (rn01120)
